Curated chemical-gene interactions, Comparative Toxicogenomics Database
Organism: Sus scrofa

Interactions in context:
- daidzein inhibits the reaction [SLCO1A2 protein results in increased uptake of the compound] (PMID 31287969)
- epigallocatechin gallate inhibits the reaction [SLCO1A2 protein results in increased uptake of the compound] (PMID 31287969)
- Genistein inhibits the reaction [SLCO1A2 protein results in increased uptake of the compound] (PMID 31287969)
- naringin inhibits the reaction [SLCO1A2 protein results in increased uptake of the compound] (PMID 31287969)
- the compound inhibits the reaction [SLCO1A2 protein results in increased uptake of estrone sulfate] (PMID 31287969)
- the compound inhibits the reaction [SLCO1A2 protein results in increased uptake of Taurocholic Acid] (PMID 31287969)
- SLCO1A2 protein results in increased uptake of the compound (PMID 31287969)

Compound: Penicillins (MeSH D010406)
